Type: synthetic organic

Targets:
1. M1 receptor [CHRM1] (allosteric modulator, negative; pKd 5.5; human; PMID 12435818)
2. M2 receptor [CHRM2] (allosteric modulator, negative; pKd 5.3; human; PMID 12435818)
3. M3 receptor [CHRM3] (allosteric modulator, positive; pKd 5.1; human; PMID 12435818)
4. M4 receptor [CHRM4] (allosteric modulator, negative; pKd 5.9; human; PMID 12435818)

Ligand: WIN 62,577